BEND5 (BEN domain containing 5)
Signalling relations curated in SPIKE. Organism: Homo sapiens.

- Interacts with: USP7 (Y2H) [PMID 16713569]; GFI1B (Y2H) [PMID 16713569]; DDR1 (Y2H) [PMID 17145710]; CTNNBIP1 (Y2H) [PMID 16189514, 17145710]; CCNH (Y2H) [PMID 16169070]; USP2 (Y2H) [PMID 16189514, 17145710]; GRAP2 (Y2H) [PMID 16189514, 17145710]